Propranolol
Mytilus galloprovincialis, Comparative Toxicogenomics Database, MeSH D011433

Interactions in context:
- Propranolol inhibits the reaction [Cadmium results in increased activity of PKM protein] (PMID 15073199)
